# sucrose alpha-glucosidase
EC 3.2.1.48
Class: Hydrolases > Glycosylases > Glycosidases, i.e. enzymes that hydrolyse O- and S-glycosyl compounds
Systematic name: sucrose-alpha-D-glucohydrolase
Also called: sucrose alpha-glucohydrolase; sucrase; sucrase-isomaltase; sucrose.alpha.-glucohydrolase; intestinal sucrase; sucrase(invertase)

## Reaction
* Hydrolysis of sucrose and maltose by an alpha-D-glucosidase-type action

## Reactions in KEGG
* Sucrose + H2O <=> D-Fructose + D-Glucose (R00801)
* Sucrose + H2O <=> beta-D-Fructose + alpha-D-Glucose (R00802)
* Sucrose + H2O <=> D-Fructose + D-Glucose (R06087)
* Sucrose + H2O <=> beta-D-Fructose + alpha-D-Glucose (R06088)

## Pathways
* Starch and sucrose metabolism (map00500)
* Metabolic pathways (map01100)
* Biosynthesis of secondary metabolites (map01110)

## Comment
* This enzyme is isolated from intestinal mucosa as a single polypeptide chain that also displays activity towards isomaltose (EC 3.2.1.10 oligo-1,6-glucosidase).

## Orthologs
* sucrase-isomaltase (SI, K01203): human SI

## History
* EC 3.2.1.48 created 1972

## References
* Conklin KA et al. Human intestinal sucrase-isomaltase. Identification of free sucrase and isomaltase and cleavage of the hybrid into active distinct subunits. J Biol Chem 250:5735-41 (1975) PMID:807575
* Hauri HP et al. Biogenesis of intestinal plasma membrane: posttranslational route and cleavage of sucrase-isomaltase. Proc Natl Acad Sci U S A 76:5183-6 (1979) PMID:291933
* Kolinska J and Kraml J. Separation and characterization of sucrose-isomaltase and of glucoamylase of rat intestine. Biochim Biophys Acta 284:235-47 (1972) PMID:5073761
* Sigrist H et al. A hydrophobic form of the small-intestinal sucrase-isomaltase complex. Biochim Biophys Acta 406:433-46 (1975) PMID:1182172
* Sjostrom H et al. A fully active, two-active-site, single-chain sucrase.isomaltase from pig small intestine. Implications for the biosynthesis of a mammalian integral stalked membrane protein. J Biol Chem 255:11332-8 (1980) PMID:7002920
* Takesue Y. Purification and properties of rabbit intestinal sucrase. J Biochem (Tokyo) 65:545-52 (1969) PMID:5804876
